Itgb6 (MGI:MGI:96615)
Organism: Mus musculus
Type: Gene Ontology causal activity model

Annotated activities:
- Itgb6 has integrin binding; input Itga5 [PMID 8601592]
- Itgb6 acts causally upstream of or within inflammatory response [PMID 15963261]
Other statements:
- Itgb6 (located in external side of plasma membrane (part of fibroblast)) [PMID 9553049]
- Itgb6 (part of signaling receptor complex) [PMID 23382219]